Organism: Homo sapiens
Type: enzyme
EC: 2.3.1.26
Location: Endoplasmic reticulum membrane; Multi-pass membrane protein
General function: Involved in acyl-CoA binding
Specific function: Catalyzes the formation of fatty acid-cholesterol esters. Plays a role in lipoprotein assembly and dietary cholesterol absorption. In addition to its acyltransferase activity, it may act as a ligase.
Domains: MBOAT (PF03062)

Reactions:
Acyl-CoA+Cholesterol = Coenzyme A+cholesterol ester (experimental data; R01461)

Associated metabolites:
CE(18:2(9Z,12Z)); CE(16:1(9Z)); CE(16:0); CE(18:1(9Z)); CE(12:0); CE(5:0); CE(10:0); Cholesteryl acetate; CE(18:1(11Z)); CE(20:1(11Z)); CE(14:0); CE(20:4(5Z,8Z,11Z,14Z)); CE(22:0); CE(24:1(15Z)); CE(22:4(7Z,10Z,13Z,16Z)); CE(20:5(5Z,8Z,11Z,14Z,17Z)); CE(22:6(4Z,7Z,10Z,13Z,16Z,19Z)); CE(20:2(6Z,9Z)); CE(20:3(8Z,11Z,14Z)); CE(22:2(13Z,16Z)); CE(19:0); CE(20:0); CE(14:1(9Z)); CE(18:0); CE(18:3(6Z,9Z,12Z)); CE(18:3(9Z,12Z,15Z)); CE(20:4(8Z,11Z,14Z,17Z)); CE(22:1(13Z)); CE(20:3(5Z,8Z,11Z)); CE(22:5(4Z,7Z,10Z,13Z,16Z)); CE(22:5(7Z,10Z,13Z,16Z,19Z)); CE(24:0); Cholesterol; Coenzyme A; Hesperetin; Palmityl-CoA; Heptadecanoyl CoA; Stearoyl-CoA; Eicosanoyl-CoA; Acetyl-CoA; Propionyl-CoA; Butyryl-CoA; Pentanoyl-CoA; Heptanoyl-CoA; Octanoyl-CoA; Nonanoyl-CoA; Decanoyl-CoA (n-C10:0CoA); Undecanoyl-CoA; Lauroyl-CoA; Tetracosanoyl-CoA; Crotonoyl-CoA; Glutaconyl-CoA; trans-2-Hexenoyl-CoA; (2E)-Octenoyl-CoA; (2E)-Decenoyl-CoA; (2E)-Tetradecenoyl-CoA; 3Z-dodecenoyl-CoA; (2E)-Dodecenoyl-CoA; Isobutyryl-CoA; 2-Methylhexanoyl-CoA; Isovaleryl-CoA; Pristanoyl-CoA; 2-Methylbutyryl-CoA; Acrylyl-CoA; (2E)-Hexadecenoyl-CoA; trans-Octadec-2-enoyl-CoA; Hexanoyl-CoA; Ezetimibe (PMID 19669185, 20227438, 18442485)

Pathways:
Alendronate Action Pathway (SMP00095); Atorvastatin Action Pathway (SMP00131); Cerivastatin Action Pathway (SMP00111); CHILD Syndrome (SMP00387); Cholesteryl ester storage disease (SMP00508); Chondrodysplasia Punctata II, X Linked Dominant (CDPX2) (SMP00388); Desmosterolosis (SMP00386); Fluvastatin Action Pathway (SMP00119); Hyper-IgD syndrome (SMP00509); Hypercholesterolemia (SMP00209); Ibandronate Action Pathway (SMP00079); Lovastatin Action Pathway (SMP00099); Lysosomal Acid Lipase Deficiency (Wolman Disease) (SMP00319); Mevalonic aciduria (SMP00510); Pamidronate Action Pathway (SMP00117); Pravastatin Action Pathway (SMP00089); Risedronate Action Pathway (SMP00112); Rosuvastatin Action Pathway (SMP00092); Simvastatin Action Pathway (SMP00082); Smith-Lemli-Opitz Syndrome (SLOS) (SMP00389); Steroid biosynthesis (map00100); Steroid Biosynthesis (SMP00023); Wolman disease (SMP00511); Zoledronate Action Pathway (SMP00107)

Gene Ontology:
Biological process: positive regulation of amyloid precursor protein biosynthetic process; very-low-density lipoprotein particle assembly; cholesterol homeostasis; cholesterol metabolic process; macrophage derived foam cell differentiation; cholesterol storage; cholesterol efflux; cholesterol esterification
Cellular component: endoplasmic reticulum membrane; integral to membrane
Molecular function: sterol O-acyltransferase activity; cholesterol O-acyltransferase activity; O-acyltransferase activity; fatty-acyl-CoA binding; cholesterol binding

References:
PMID 15489334, PMID 16710414, PMID 8407899, PMID 10438503

Protein: Sterol O-acyltransferase 1 (gene SOAT1, UniProt P35610, HMDBP00504, locus 1q25); also called ACAT-1, Acyl-coenzyme A:cholesterol acyltransferase 1, Cholesterol acyltransferase 1